ST7 (suppression of tumorigenicity 7)
Signalling relations curated in SPIKE. Organism: Homo sapiens.

- Upstream: MYC activates (+) ST7 by transcription regulation. MYC putative target genes [Zeller 2006, PMID 17093053]
- Interacts with: MYOT (Y2H) [PMID 12809483]; SNAPIN (Y2H) [PMID 12809483]; ZFYVE9 (Y2H) [PMID 12809483]; NMRK2 (Y2H) [PMID 12809483]; RACK1 (Y2H) [PMID 12809483]